Pathway figure: Mechanisms of DMTN in the invasion and metastasis of CRC
Paper: Hypermethylation of DMTN promotes the metastasis of colorectal cancer cells by regulating the actin cytoskeleton through Rac1 signaling activation. Ya-Ping Ye, et al. J Exp Clin Cancer Res. 2018;37:299. PMC6277997, F6
Automatic matches of the figure's words to Homo sapiens gene names (unchecked): PAK1, ARHGEF2, DMTN, RAC1

Caption: The mechanisms of DMTN in the invasion and metastasis of CRC. Hypermethylation and the deletion of DMTN relieved its binding to the ARHGEF2 protein, activated the Rac1 signaling pathway, regulated actin cytoskeletal rearrangements, and finally promoted the invasion and metastasis of CRC cells
